CTP biosynthesis via de novo pathway in Acidithiobacillus ferrooxidans (strain ATCC 23270 / DSM 14882 / CIP 104768 / NCIMB 8455) (Ferrobacillus ferrooxidans (strain ATCC 23270))

Class: Pyrimidine metabolism

Sub-pathway: CTP from UDP
Step 2 of 2: CTP synthase, gene pyrG (AFE_0847), UniProt B7J6R2, EC 6.3.4.2
  UTP + L-glutamine + ATP + H2O = CTP + L-glutamate + ADP + phosphate + 2 H(+) [RHEA:26426]
  L-glutamine + H2O = L-glutamate + NH4(+) [RHEA:15889]
  UTP + NH4(+) + ATP = CTP + ADP + phosphate + 2 H(+) [RHEA:16597]
  Regulation: Allosterically activated by GTP, when glutamine is the substrate; GTP has no effect on the reaction when ammonia is the substrate. The allosteric effector GTP functions by stabilizing the protein conformation that binds the tetrahedral intermediate(s) formed during glutamine hydrolysis. Inhibited by the product CTP, via allosteric rather than competitive inhibition.
  Function: Catalyzes the ATP-dependent amination of UTP to CTP with either L-glutamine or ammonia as the source of nitrogen. Regulates intracellular CTP levels through interactions with the four ribonucleotide triphosphates.
  Evidence for the pathway: by sequence model
